Selenocysteinyl-tRNA(Sec) biosynthesis in Desulfurococcus amylolyticus (strain DSM 18924 / JCM 16383 / VKM B-2413 / 1221n) (Desulfurococcus kamchatkensis)

Class: Aminoacyl-tRNA biosynthesis

Sub-pathway: L-seryl-tRNA(Sec) from L-serine and tRNA(Sec)
Step 1 of 1: Serine--tRNA ligase, gene serS (DKAM_0456), UniProt B8D3V1, EC 6.1.1.11
  tRNA(Ser) + L-serine + ATP = L-seryl-tRNA(Ser) + AMP + diphosphate + H(+) [RHEA:12292]
  tRNA(Sec) + L-serine + ATP = L-seryl-tRNA(Sec) + AMP + diphosphate + H(+) [RHEA:42580]
  Location: Cytoplasm
  Evidence for the pathway: by sequence model
